Pathway: protein glycosylation
Organism: Cricetulus longicaudatus (Long-tailed dwarf hamster)

Class: Protein modification

Member: UDP-N-acetylglucosamine--dolichyl-phosphate N-acetylglucosaminephosphotransferase, gene DPAGT1, UniProt P23338, EC 2.7.8.15
  a di-trans,poly-cis-dolichyl phosphate + UDP-N-acetyl-alpha-D-glucosamine => an N-acetyl-alpha-D-glucosaminyl-diphospho-di-trans,poly-cis-dolichol + UMP [RHEA:13289] PMID:2167312
  Cofactors: Mg(2+)
  Regulation: Inhibited by natural nucleoside antibiotic tunicamycin, which acts as a structural analog and competitor of UDP-GlcNAc.
  Location: Endoplasmic reticulum membrane; Multi-pass membrane protein
  Evidence for the pathway: experimental (PMID:2167312)
